18 reactions in ModelSEED biochemistry, ordered through shared intermediates.

1. acetaldehyde:NAD+ oxidoreductase (CoA-acetylating) (rxn00171): NAD + CoA + Acetaldehyde <=> NADH + Acetyl-CoA + H+. EC 1.2.1.10; dG'0 -4.9 +/- 0.6 kcal/mol (openTECR)
2. 4-hydroxy-2-oxopentanoate pyruvate-lyase (acetaldehyde-forming) (rxn00540): Pyruvate + Acetaldehyde <=> 4-Hydroxy-2-oxovalerate. EC 4.1.3.39; dG'0 -2.4 +/- 0.5 kcal/mol (eQuilibrator)
3. unnamed reaction (rxn46208): 4-Hydroxy-2-oxovalerate <=> H2O + (2Z)-2-hydroxypenta-2,4-dienoate. dG'0 5.1 +/- 0.5 kcal/mol (eQuilibrator)
4. indoleamine 2,3-dioxygenase (rxn25059): O2 + L-Tryptophan => N-Formyl-L-kynurenine. EC 1.13.11.11, 1.13.11.52
5. formylkynureninase (rxn19202): H2O + N-Formyl-L-kynurenine <=> Formate + H+ + Kynurenine. EC 3.5.1.9
6. L-kynurenine hydrolase (rxn19993): H2O + Kynurenine => L-Alanine + H+ + Anthranilate. EC 3.7.1.3; dG'0 -13.9 +/- 0.6 kcal/mol (eQuilibrator)
7. anthranilate,FAD:oxygen oxidoreductase (3-hydroxylating) (rxn16359): O2 + Anthranilate + FADH2 => H2O + FAD + 3-Hydroxyanthranilate. EC 1.14.14.8
8. 3-Hydroxyanthranilate:oxygen 3,4-oxidoreductase (decyclizing) (rxn01927): O2 + 3-Hydroxyanthranilate => 2-Amino-3-carboxymuconate semialdehyde. EC 1.13.11.6
9. 2-Amino-3-carboxymuconate semialdehyde carboxy-lyase (rxn03003): H+ + 2-Amino-3-carboxymuconate semialdehyde => CO2 + 2-Aminomuconate semialdehyde. EC 4.1.1.45
10. 2-Aminomuconate semialdehyde:NAD+ 6-oxidoreductase (rxn02744): H2O + NAD + 2-Aminomuconate semialdehyde => NADH + 2 H+ + o-Aminomuconate. EC 1.2.1.32; dG'0 -8.5 +/- 0.4 kcal/mol (eQuilibrator)
11. 2-aminomuconate aminohydrolase (rxn18182): H2O + o-Aminomuconate => NH3 + (2Z)-5-oxohex-2-enedioate. EC 3.5.99.5; dG'0 -6.6 +/- 0.6 kcal/mol (eQuilibrator)
12. 4-oxalocrotonate carboxy-lyase (rxn18926): H+ + (2Z)-5-oxohex-2-enedioate => CO2 + 2-keto-4-pentenoate. EC 4.1.1.77
13. 2-keto-4-pentenoate (vinylpyruvate)hydratase (rxn17400): H2O + 2-keto-4-pentenoate <=> 4-Hydroxy-2-oxovalerate. EC 4.2.1.80; dG'0 -0.6 +/- 0.4 kcal/mol (eQuilibrator)
14. L-Kynurenine hydrolase (rxn00728): H2O + L-Kynurenine => L-Alanine + H+ + Anthranilate. EC 3.7.1.3; dG'0 -13.9 +/- 0.6 kcal/mol (eQuilibrator)
15. unnamed reaction (rxn47943): O2 + Anthranilate + FADH2 => H2O + FAD + H+. EC 1.14.14.8
16. unnamed reaction (rxn41825): H2O + N-Formyl-L-kynurenine => Formate + H+ + L-Kynurenine. EC 3.5.1.9
17. unnamed reaction (rxn42805): H2O + o-Aminomuconate => NH3 + (3E)-2-oxohex-3-enedioate. EC 3.5.99.5; dG'0 -6.6 +/- 0.6 kcal/mol (eQuilibrator)
18. unnamed reaction (rxn48231): H+ + (3E)-2-oxohex-3-enedioate => CO2 + (2Z)-2-hydroxypenta-2,4-dienoate

Name of this MetaCyc pathway: L-tryptophan degradation XII (Geobacillus)
Classes: L-tryptophan Degradation; Proteinogenic Amino Acid Degradation; Amino Acid Degradation; Aromatic Compound Degradation; Degradation/Utilization/Assimilation
Contains: 2-amino-3-carboxymuconate semialdehyde degradation to 2-hydroxypentadienoate; 2-hydroxypenta-2,4-dienoate degradation; anthranilate degradation IV (aerobic); L-tryptophan degradation I (via anthranilate)